MNXR115993: Beta-ketothiolase

Reaction: acetyl-CoA + a 2,3,4-saturated fatty acyl CoA = CoA + a 2,3,4-saturated 3-oxoacyl-CoA
Not balanced or not checked.
Compounds:
- acetyl-CoA (MNXM1104266; chebi:57288), C23H34N7O17P3S, charge -4, SMILES CC(=O)SCCNC(=O)CCNC(=O)[C@H](O)C(C)(C)COP(=O)([O-])OP(=O)([O-])OC[C@H]1O[C@@H](N2C=NC3=C2N=CN=C3N)[C@H](O)[C@@H]1OP(=O)([O-])[O-]
- a 2,3,4-saturated fatty acyl CoA (MNXM728069; chebi:71626), C25H37N7O17P3S*, charge -4, SMILES [*]CCCC(=O)SCCNC(=O)CCNC(=O)[C@H](O)C(C)(C)COP(=O)([O-])OP(=O)([O-])OC[C@H]1O[C@@H](N2C=NC3=C2N=CN=C3N)[C@H](O)[C@@H]1OP(=O)([O-])[O-]
- CoA (MNXM727276; chebi:57287), C21H32N7O16P3S, charge -4, SMILES CC(C)(COP(=O)([O-])OP(=O)([O-])OC[C@H]1O[C@@H](N2C=NC3=C2N=CN=C3N)[C@H](O)[C@@H]1OP(=O)([O-])[O-])[C@@H](O)C(=O)NCCC(=O)NCCS
- a 2,3,4-saturated 3-oxoacyl-CoA (MNXM728002; metacycM:3-KETOACYL-COA), C25H35N7O18P3S*, charge -4, SMILES [*]CC(=O)CC(=O)SCCNC(=O)CCNC(=O)[C@H](O)C(C)(C)COP(=O)([O-])OP(=O)([O-])OC[C@H]1O[C@@H](N2C=NC3=C2N=CN=C3N)[C@H](O)[C@@H]1OP(=O)([O-])[O-]
EC numbers: 2.3.1.16 (acetyl-CoA C-acyltransferase)

The same reaction in each source database:
- MetaCyc KETOACYLCOATHIOL-RXN (Beta-ketothiolase): a 2,3,4-saturated fatty acyl CoA + acetyl-CoA <= a 2,3,4-saturated 3-oxoacyl-CoA + coenzyme A
